HDG4, homeobox-leucine zipper protein HDG4 (Arabidopsis thaliana)
============================================================

Lipid-related gene in the LIPID MAPS Proteome Database (LMP010479). Gene ID 827492. UniProt Q8L7H4.

Synonyms: DL4890C; FCAALL.102; HDG4; homeodomain GLABROUS 4
Alternate names: homeobox-leucine zipper protein HDG4
Summary: Encodes a homeobox-leucine zipper family protein belonging to the HD-ZIP IV family.
Function: Probable transcription factor. {ECO:0000250}.
Similarity: Belongs to the HD-ZIP homeobox family. Class IV subfamily. {ECO:0000305}.
Similarity: Contains 1 homeobox DNA-binding domain. {ECO:0000255 PROSITE-ProRule:PRU00108}.
Similarity: Contains 1 START domain. {ECO:0000255 PROSITE- ProRule:PRU00197}.
Subcellular Location: Nucleus {ECO:0000305}.
Tissue Specificity: Expressed in flowers. {ECO:0000269 PubMed:16778018}.
GO function: lipid binding (IEA); sequence-specific DNA binding (IEA); sequence-specific DNA binding transcription factor activity (ISS)
GO process: transcription, DNA-templated (IEA)
GO component: nucleus (IEA)
Domains: Homeobox domain; Homeobox, conserved site; Homeodomain-like; START_lipid-bd_dom